Organism: Homo sapiens

Regulation collected from pathway and interaction resources:
- PRKCA (Protein kinase C alpha type) activates [this gene product] [HPRD, PhosphoPoint, PhosphoSite, SIGNOR, iPTMnet, phosphoELM; PMID 9030777, 11034322, 11795878, 2448300]
- FGG (Fibrinogen gamma chain) inhibits [this gene product] [HPRD, SIGNOR, SPIKE; PMID 11744726, 2243140, 16189514]
- CSNK2A1 (Casein kinase II subunit alpha) activates [this gene product] [HPRD, HPRD-phos, PhosphoNetworks, PhosphoPoint, PhosphoSite, SIGNOR, iPTMnet, phosphoELM; PMID 9733784, 31291285]
- CSNK2A2 (Casein kinase II subunit alpha') acts on [this gene product] [HPRD, NetworKIN, PhosphoPoint, PhosphoSite, phosphoELM; PMID 17570479, 9733784]
- PRKACA (cAMP-dependent protein kinase catalytic subunit alpha) acts on [this gene product] [HPRD, PhosphoPoint, PhosphoSite, SIGNOR, iPTMnet, phosphoELM; PMID 1706595, 90353578]
- TGFB1 (Transforming growth factor beta-1 proprotein) inhibits [this gene product] [HPRD, SPIKE, Wang; PMID 11796824, 16189514]
- PRKCB (Protein kinase C beta type) activates [this gene product] [HPRD, PhosphoPoint, PhosphoSite, SIGNOR, iPTMnet; PMID 9030777]
- PRKCG (Protein kinase C gamma type) activates [this gene product] [HPRD, PhosphoPoint, PhosphoSite, SIGNOR, iPTMnet; PMID 9030777]
- Signalling regulators without a cited paper, each activates [this gene product]: FOXA1, THBS1 [Wang]
- Signalling regulators without a cited paper, each acts on [this gene product]: PRKX, PRKY [HPRD, PhosphoSite, phosphoELM]
- FOXM1 (Forkhead box protein M1) induces transcription of [this gene product] [ExTRI, NTNU.Curated; PMID 12441652]
- Phosphorylation at Thr69 by CSNK2A2 [HPRD, KEA, PhosphoSite, phosphoELM; PMID 17570479, 9733784]; CSNK2A1 [HPRD, KEA, PhosphoNetworks, PhosphoSite, SIGNOR, phosphoELM; PMID 9733784]
- Phosphorylation at Thr76 by CSNK2A2 [HPRD, KEA, PhosphoSite, phosphoELM; PMID 17570479, 9733784]; CSNK2A1 [HPRD, KEA, PhosphoNetworks, PhosphoSite, SIGNOR, phosphoELM; PMID 9733784]
- Phosphorylation at Ser381 by PRKCB [HPRD, KEA, PhosphoSite, SIGNOR; PMID 9030777]; PRKCG [HPRD, KEA, PhosphoSite, SIGNOR; PMID 9030777]; PRKCA [HPRD, KEA, PhosphoSite, SIGNOR; PMID 9030777]
- Phosphorylation at Ser386 by PRKCA [PhosphoSite]
- Phosphorylation at Ser393 by PRKCA [PhosphoSite]
- Phosphorylation at Ser397 by PRKACA [HPRD, KEA, PhosphoSite, SIGNOR, phosphoELM; PMID 1706595, 90353578]; PRKCA [HPRD, PhosphoSite, phosphoELM]; PRKX [HPRD, PhosphoSite, phosphoELM]; PRKY [HPRD, PhosphoSite, phosphoELM]
- Binding partners, no direction known: AMPH [HPRD, SPIKE; PMID 12565847, 16189514]; C1QBP [HINT, IntAct; PMID 33961781, 8900153]; GOPC [HuRI, IntAct; PMID 25416956, 31515488]; IGF2 [HPRD, SPIKE; PMID 10342887, 16189514]

Intercellular roles and location: ecm, extracellular, intracellular, ligand, secreted

Target: VTN
Identifier: P04004
Protein name: Vitronectin